MNXR206673: reaction in the MetaNetX namespace

Reaction: gamma-Tocopheryl quinone = 8alpha-hydroxy-gama-tocopherone
Mass and charge balanced.
Compounds:
- gamma-Tocopheryl quinone (MNXM125866; hmdb:HMDB0033998), C28H48O3, charge 0, SMILES CC1=C(C)C(=O)C(CCC(C)(O)CCCC(C)CCCC(C)CCCC(C)C)=CC1=O
- 8alpha-hydroxy-gama-tocopherone (MNXM1560462; vmhM:CE7101), C28H48O3, charge 0, SMILES CC1=C(C)C2(O)OC(C)(CCCC(C)CCCC(C)CCCC(C)C)CCC2=CC1=O

The same reaction in each source database:
- VMH RE3295C: 8alpha-hydroxy-gama-tocopherone => gama-tocopheryl quinone
